Gluconeogenesis in Mesorhizobium japonicum (strain LMG 29417 / CECT 9101 / MAFF 303099) (Mesorhizobium loti (strain MAFF 303099))

Class: Carbohydrate biosynthesis

Member: Phosphoenolpyruvate carboxykinase (ATP), gene pckA (mlr5096), UniProt Q98CL7, EC 4.1.1.49
  oxaloacetate + ATP = phosphoenolpyruvate + ADP + CO2 [RHEA:18617]
  Cofactors: Mn(2+)
  Location: Cytoplasm
  Function: Involved in the gluconeogenesis. Catalyzes the conversion of oxaloacetate (OAA) to phosphoenolpyruvate (PEP) through direct phosphoryl transfer between the nucleoside triphosphate and OAA.
  Evidence for the pathway: by sequence model
Member: Glucose-6-phosphate isomerase, gene pgi (mlr5411), UniProt Q98BV5, EC 5.3.1.9
  alpha-D-glucose 6-phosphate = beta-D-fructose 6-phosphate [RHEA:11816]
  Location: Cytoplasm
  Evidence for the pathway: by sequence model
Member: Triosephosphate isomerase, gene tpiA (mll0610), UniProt Q98ME7, EC 5.3.1.1
  D-glyceraldehyde 3-phosphate = dihydroxyacetone phosphate [RHEA:18585]
  Location: Cytoplasm
  Evidence for the pathway: by sequence model
